Pathway: lipid IV(A) biosynthesis
Organism: Colwellia psychrerythraea (strain 34H / ATCC BAA-681) (Vibrio psychroerythus)

Class: Glycolipid biosynthesis

Sub-pathway: lipid IV(A) from (3R)-3-hydroxytetradecanoyl-[acyl-carrier-protein] and UDP-N-acetyl-alpha-D-glucosamine
Step 2 of 6: UDP-3-O-acyl-N-acetylglucosamine deacetylase, gene lpxC (CPS_4457), UniProt Q47VR7, EC 3.5.1.108
  a UDP-3-O-[(3R)-3-hydroxyacyl]-N-acetyl-alpha-D-glucosamine + H2O = a UDP-3-O-[(3R)-3-hydroxyacyl]-alpha-D-glucosamine + acetate [RHEA:67816]
  Cofactors: Zn(2+)
  Function: Catalyzes the hydrolysis of UDP-3-O-myristoyl-N-acetylglucosamine to form UDP-3-O-myristoylglucosamine and acetate, the committed step in lipid A biosynthesis.
  Evidence for the pathway: by sequence model
Step 6 of 6: Tetraacyldisaccharide 4'-kinase, gene lpxK (CPS_2126), UniProt Q483B5, EC 2.7.1.130
  a lipid A disaccharide + ATP = a lipid IVA + ADP + H(+) [RHEA:67840]
  Function: Transfers the gamma-phosphate of ATP to the 4'-position of a tetraacyldisaccharide 1-phosphate intermediate (termed DS-1-P) to form tetraacyldisaccharide 1,4'-bis-phosphate (lipid IVA).
  Evidence for the pathway: by sequence model
